C1x-C2x:*-*:C1x+N1y-C1x+N2y; N1y-N2y:*-*:C1x+C1x+C1x-C1x+C1x+C2x
KEGG reaction class RC03594 (atom-type changes at the reaction centre, the different atoms and the matched atoms)

## Substrate-product pairs
- 3,17-Didehydrostemmadenine / 17-Dehydrostemmadenine

## Reactions
- 17-Dehydrostemmadenine + NADP+ <=> 3,17-Didehydrostemmadenine + NADPH (R13348)

## Pathways
- Indole alkaloid biosynthesis (rn00901)
- Metabolic pathways (rn01100)
- Biosynthesis of secondary metabolites (rn01110)

## Orthologs
- 3,17-didehydrostemmadenine reductase [EC:1.5.1.56] (K27789)
